MNXR134325: indole-3-acetaldehyde:oxygen oxidoreductase

Reaction: 2 (indol-3-yl)acetate + H2O2 = 2 indole-3-acetaldehyde + O2 + 2 H2O
Not balanced or not checked.
Compounds:
- (indol-3-yl)acetate (MNXM383; chebi:30854), C10H8NO2, charge -1, SMILES O=C([O-])CC1=CNC2=C1C=CC=C2
- H2O2 (MNXM732620; chebi:16240), H2O2, charge 0, SMILES [H]OO[H]
- indole-3-acetaldehyde (MNXM518; chebi:18086), C10H9NO, charge 0, SMILES O=CCC1=CNC2=C1C=CC=C2
- O2 (MNXM735438; chebi:15379), O2, charge 0, SMILES O=O
- H2O (WATER; mnx:WATER), H2O, charge 0, SMILES [H]O[H]
EC numbers: 1.2.3.7 (indole-3-acetaldehyde oxidase)

The same reaction in each source database:
- ModelSEED rxn01940 (indole-3-acetaldehyde:oxygen oxidoreductase): 2 H2O + O2 + 2 Indoleacetaldehyde = H2O2 + 4 H+ + 2 Indoleacetate
